MNXR154635: Efflux of AM9 (cyclosporine) into portal blood

Reaction: cyclosporin A metabolite M1 (MNXM744616) [side 1] = cyclosporin A metabolite M1 (MNXM744616) [side 2]
Mass and charge balanced. Transport between compartments.
Compounds:
- cyclosporin A metabolite M1 (MNXM744616; chebi:140152), C62H111N11O13, charge 0, SMILES C/C=C/C[C@@H](C)[C@@H](O)[C@H]1C(=O)N[C@@H](CC)C(=O)N(C)CC(=O)N(C)[C@@H](CC(C)C)C(=O)N[C@@H](C(C)C)C(=O)N(C)[C@@H](CC(C)C)C(=O)N[C@@H](C)C(=O)N[C@H](C)C(=O)N(C)[C@@H](CC(C)(C)O)C(=O)N(C)[C@@H](CC(C)C)C(=O)N(C)[C@@H](C(C)C)C(=O)N1C

The same reaction in each source database:
- BiGG AM9CSAitr: AM9 (cyclosporine) [cytosol] = AM9 (cyclosporine) [endoplasmic reticulum]
- BiGG AM9CSAtep (Efflux of AM9 (cyclosporine) into portal blood): AM9 (cyclosporine) [extracellular] = AM9 (cyclosporine) [cytosol]
- BiGG EX_am9csa_e (Exchange reaction for AM9 (cyclosporine) in portal blood): AM9 (cyclosporine) [model boundary] = AM9 (cyclosporine) [extracellular]
- VMH AM9CSAitr: AM9 (cyclosporine) [endoplasmic reticulum] => AM9 (cyclosporine) [cytosol]
- VMH AM9CSAtep: AM9 (cyclosporine) [cytosol] => AM9 (cyclosporine) [extracellular]
